Automatic matches of the figure's words to Homo sapiens gene names (unchecked): WNT3A, WNT5A, LRP5, TCF7L2, RUNX2
Automatic matches of the figure's words to Mus musculus gene names (unchecked): Wnt3a, Wnt5a, Lrp5, Tcf7l2, Runx2, Coc

Caption: Wnt signaling pathway regulating the expression of osteocalcin in osteoblasts
Paper: Dysregulation of Wnt signaling in bone of type 2 diabetes mellitus and diabetic Charcot arthropathy. Laurens Christian Gassel, et al. BMC Musculoskelet Disord. 2022;23:365. PMC9017014, F1
Pathway figure: Dysregulation of Wnt signaling in bone of type 2 diabetes mellitus and diabetic Charcot arthropathy
